Curated chemical-gene interactions, Comparative Toxicogenomics Database
Organism: Homo sapiens

Interactions in context:
- [AKR1C3 protein results in increased metabolism of Idarubicin] which results in increased abundance of the compound (PMID 38175295)
- ranirestat inhibits the reaction [[AKR1C3 protein results in increased metabolism of Idarubicin] which results in increased abundance of the compound] (PMID 38175295)

Effects on cell and tissue processes:
- [2'-hydroxyflavanone results in decreased cellular response to xenobiotic stimulus] inhibits the reaction [Idarubicin results in increased abundance of the compound], in Hep G2 Cells (PMID 38175295)
- [2'-hydroxyflavanone results in decreased cellular response to xenobiotic stimulus] inhibits the reaction [Idarubicin results in increased abundance of the compound], in MCF-7 Cells (PMID 38175295)
- [[2'-hydroxyflavanone results in decreased cellular response to xenobiotic stimulus] which results in decreased metabolism of Idarubicin] which results in decreased abundance of the compound, in Hep G2 Cells (PMID 38175295)
- [[2'-hydroxyflavanone results in decreased cellular response to xenobiotic stimulus] which results in decreased metabolism of Idarubicin] which results in decreased abundance of the compound, in MCF-7 Cells (PMID 38175295)
- [Luteolin results in decreased cellular response to xenobiotic stimulus] inhibits the reaction [Idarubicin results in increased abundance of the compound], in HEK293 Cells (PMID 38175295)
- [Luteolin results in decreased cellular response to xenobiotic stimulus] inhibits the reaction [Idarubicin results in increased abundance of the compound], in Hep G2 Cells (PMID 38175295)
- [Luteolin results in decreased cellular response to xenobiotic stimulus] inhibits the reaction [Idarubicin results in increased abundance of the compound], in MCF-7 Cells (PMID 38175295)
- [[Luteolin results in decreased cellular response to xenobiotic stimulus] which results in decreased metabolism of Idarubicin] which results in decreased abundance of the compound, in HEK293 Cells (PMID 38175295)
- [[Luteolin results in decreased cellular response to xenobiotic stimulus] which results in decreased metabolism of Idarubicin] which results in decreased abundance of the compound, in Hep G2 Cells (PMID 38175295)
- [[Luteolin results in decreased cellular response to xenobiotic stimulus] which results in decreased metabolism of Idarubicin] which results in decreased abundance of the compound, in MCF-7 Cells (PMID 38175295)
- [ranirestat results in decreased cellular response to xenobiotic stimulus] inhibits the reaction [Idarubicin results in increased abundance of the compound], in Hep G2 Cells (PMID 38175295)
- [[ranirestat results in decreased cellular response to xenobiotic stimulus] which results in decreased metabolism of Idarubicin] which results in decreased abundance of the compound, in Hep G2 Cells (PMID 38175295)
- [Vitamin K 3 results in decreased cellular response to xenobiotic stimulus] inhibits the reaction [Idarubicin results in increased abundance of the compound], in HEK293 Cells (PMID 38175295)
- [Vitamin K 3 results in decreased cellular response to xenobiotic stimulus] inhibits the reaction [Idarubicin results in increased abundance of the compound], in Hep G2 Cells (PMID 38175295)
- [Vitamin K 3 results in decreased cellular response to xenobiotic stimulus] inhibits the reaction [Idarubicin results in increased abundance of the compound], in MCF-7 Cells (PMID 38175295)
- [[Vitamin K 3 results in decreased cellular response to xenobiotic stimulus] which results in decreased metabolism of Idarubicin] which results in decreased abundance of the compound, in HEK293 Cells (PMID 38175295)
- [[Vitamin K 3 results in decreased cellular response to xenobiotic stimulus] which results in decreased metabolism of Idarubicin] which results in decreased abundance of the compound, in Hep G2 Cells (PMID 38175295)
- [[Vitamin K 3 results in decreased cellular response to xenobiotic stimulus] which results in decreased metabolism of Idarubicin] which results in decreased abundance of the compound, in MCF-7 Cells (PMID 38175295)

Compound: idarubicinol (MeSH C054440)
